Text mining of the figure suggests these Homo sapiens genes: MAVS, SON, MT-TA

Caption: Targets and the simplified downstream effects of their autoantibodies encountered during dermatomyositis. (a) MDA5 recognizes the long double-strand RNA leading through the RIG1-MDA5 pathway to the cleavage of the mitochondrial antiviral signaling protein (MAVS), the nuclear translocation of NF-κB, and the production of type I interferon. (b) Transfer RNA (tRNA) (Jo-1, PL-7, PL-12, EJ, OJ, KS, Zo, and Ha) helps the ribosome-recruiting aminoacyl to the site of translation. (c) Small ubiquitin-like modifier-activating enzymes (SAEs) are members of an enzyme complex leading to the SUMOylation of targeted proteins leading to either their translocation to the nucleus or the inhibition of transcription. (d) Mi-2 is a component of the nucleosome remodeling deacetylase complex (NuRD) which actively deacetylates histones leading to the compaction of chromatin and subsequently to the inhibition of transcription. (e) The nuclear matrix protein 2, which localizes in the promyelocytic leukemia (PML) nuclear bodies, binds to mRNA in the nucleus and can subsequently lead to RNA metabolism inhibition. Transcription intermediary factor family antigens have been deliberately omitted in this figure due to their broad mechanism of action.
Paper: Biomarkers in Adult Dermatomyositis: Tools to Help the Diagnosis and Predict the Clinical Outcome. Charles Cassius, et al. J Immunol Res. 2019;2019:9141420. PMC6350546, F2
Pathway figure: Targets and the simplified downstream effects of their autoantibodies encountered during dermatomyositis
